Text mining of the figure suggests these Homo sapiens genes: FURIN, EDAR, EDARADD, TAB2, TRAF6, TRAF3, CYLD

Caption: TNFα-related signal transduction pathway participating in the differentiation of skin appendages. Only EDA-A1, EDA1R and EDARADD are specific for the pathway. ED1 is expressed in interfollicular cells. Its transcription is controlled by the Wnt/β-catenin pathway and requires LEF-1. The membrane-bound protein product of ED1 is cleaved by furin-like proteases to obtain soluble ligands. EDA-A1 binds to EDAR which recruits EDARADD. Both are expressed in follicular cells. EDA-A2 binds to XEDAR, which does not require a protein adaptor to react with TRAF proteins. The remaining components are used by other signaling pathways that converge on NFκB. NFκB stimulates transcription of target genes, and their protein product interacts with several signaling pathways including Shh and BMP. Mutations of ED1 cause X-linked HED, mutations of EDA1R or of EDARADD cause autosomal (either dominant or recessive) forms of HED. Mutations in NEMO cause X-linked HED associated with immunodeficiency, osteopetrosis, and lymphedema. For details see text
Paper: Molecular basis of hypohidrotic ectodermal dysplasia: an update. Wieslaw H. Trzeciak, et al. J Appl Genet. 2016;57:51-61. PMC4731439, Fig. 1
Pathway figure: TNFAlpha-related signal transduction pathway participating in the differentiation of skin appendages
